Phosphatidylcholines
Gobiocypris rarus, Comparative Toxicogenomics Database, MeSH D010713

Effects on cell and tissue processes:
- [bisphenol A affects lipid metabolic process] which results in increased abundance of Phosphatidylcholines, in Testis (PMID 37742580)
